RHEA:60904: (9Z,12Z,15Z)-octadecatrienoate + O2 = 13-hydroperoxy-(9Z,11E,15Z)-octadecatrienoate

Participants:
- (9Z,12Z,15Z)-octadecatrienoate [α-linolenate]: CHEBI:32387; formula C18H29O2, charge -1; SMILES CC/C=C\C/C=C\C/C=C\CCCCCCCC(=O)[O-]
- O2 [dioxygen]: CHEBI:15379; formula O2, charge 0; SMILES O=O
- 13-hydroperoxy-(9Z,11E,15Z)-octadecatrienoate [(9Z,11E,15Z)-13-hydroperoxyoctadecatrienoate]: CHEBI:144034; formula C18H29O4, charge -1; SMILES CC/C=C\CC(/C=C/C=C\CCCCCCCC(=O)[O-])OO
Reaction SMILES (left to right): CC/C=C\C/C=C\C/C=C\CCCCCCCC(=O)[O-].O=O>>CC/C=C\CC(/C=C/C=C\CCCCCCCC(=O)[O-])OO
Status: approved, chemically balanced.
General form of 2 reaction(s):
- (9Z,12Z,15Z)-octadecatrienoate + O2 = (13S)-hydroperoxy-(9Z,11E,15Z)-octadecatrienoate (RHEA:34495)
- (9Z,12Z,15Z)-octadecatrienoate + O2 = (13R)-hydroperoxy-(9Z,11E,15Z)-octadecatrienoate (RHEA:51244)

Enzymes curated in Swiss-Prot (1 proteins, 1 organisms):
- Tanacetum cinerariifolium (Dalmatian daisy) (Chrysanthemum cinerariifolium): LOX1, Lipoxygenase 1, chloroplastic (R9WTS6; physiological direction left-to-right; experimental; PMID:23893337)

Literature: PMID:23893337
